The G-Quadruplex-based K+ Channel (GQ-KC) Family (TC 1.D.297)

Transporter Classification Database family. Class 1: Channels/Pores; subclass 1.D: Non-Ribosomally Synthesized Channels.

The Artificial G-Quadruplex-based K+ Channel (GQ-KC) Family G-quadruplex-based artificial transmembrane K+ channels induce cancer cell apoptosis by perturbing potassium ion homeostasis (Liu et al. 2024), and these have been developed to facilitate intracellular K+ efflux, which perturbs the cellular ion homeostasis, thereby inducing cancer cell apoptosis. Cholesterol-tag, a lipophilic anchor moiety, serves as a rudiment for the G-quadruplex immobilization onto the membrane, while G-quadruplex channel structure as a transport module permits ion binding and migration along the channels. A c-Myc sequence tagged with two-cholesterol is designed as a representative lipophilic G-quadruplex, which forms intramolecular parallel G-quadruplex with three stacks of G-quartets (Ch2-Para3). Fluorescence transport assays demonstrate Ch2-Para3 a high transport activity (EC50 = 10.9 × 10-6 m) and an ion selectivity (K+/Na+ selectivity ratio of 84). Ch2-Para3 mediated K+ efflux in cancer cells is revealed to purge cancer cells through K+ efflux-mediated cell apoptosis, which is confirmed by monitoring the changes in membrane potential of mitochondria, leakage of cytochrome c, reactive oxygen species yield, as well as activation of a family of caspases. The lipophilic G-quadruplex exhibits obvious antitumor activity in vivo without systemic toxicity. Thus, a functional scheme aimed at generating DNA-based selective artificial membrane channels for the purpose of regulating cellular processes and inducing cell apoptosis, which shows promise for anticancer therapy in the future (Liu et al. 2024).